ICI 198615
organism not stated, Comparative Toxicogenomics Database, MeSH C054217

Interactions in context:
- ICI 198615 binds to and results in decreased activity of CYSLTR1 protein (PMID 18500362)
